VSX2: pathway-derived functional interactions
Reactome functional interaction network. Organism: Homo sapiens.

- VSX2 is acted on by [expression control] SUZ12.